OSBPL1A: pathway-derived functional interactions
Reactome functional interaction network. Organism: Homo sapiens.

OSBPL1A is functionally linked, without direction, to [same complex] RAB7A, RILP.
OSBPL1A is functionally linked, without direction, to [shared input] ACTR10, ACTR1A, ACTR1B, CAPZA1, CAPZA2, CAPZA3, CAPZB, CENPE, DCTN1, DCTN2, DCTN3, DCTN4, DCTN5, DCTN6, DYNC1H1, DYNC1I1, DYNC1I2, DYNC1LI1, DYNC1LI2, DYNLL1, DYNLL2, HLA-DPA1, HLA-DPB1, HLA-DQA1, HLA-DQA2, HLA-DQB1, HLA-DQB2, HLA-DRA, HLA-DRB1, HLA-DRB3, HLA-DRB4, HLA-DRB5, KIF11, KIF15, KIF18A, KIF22, KIF23, KIF26A, KIF2A, KIF2B, KIF2C, KIF3A, KIF3B, KIF3C, KIF4A, KIF4B, KIF5A, KIFAP3, KLC1, KLC2, RACGAP1, SPTBN2.